Putative Celangulin V biosynthetic pathway in C
De novo leaf and root transcriptome analysis to explore biosynthetic pathway of Celangulin V in Celastrus angulatus maxim. Weiguo Li, et al. BMC Genomics. 2019;20:7. PMC6321707, F1

Putative Celangulin V biosynthetic pathway in C. angulatus. 1-deoxy-D-xylulose-5-phosphate synthase (DXPS); 1-deoxy-D-xylulose-5-phosphate reductoisomerase (DXPR); 2-C-methyl-D-erythritol 4-phosphate cytidylyltransferase (MCT); 4-(cytidine 5′-diphospho)-2-C-methyl-D-erythritol kinase (CMK); 2-C-methyl- D -erythritol 2,4-cyclodiphosphate synthase (MDS); (E)-4-hydroxy-3-methylbut-2-enyl diphosphate synthase (HDS); (E)-4-hydroxy-3-methylbut-2-enyl diphosphatereductase (HDR); C-acetyltransferase (AACT); Hydroxymethylglutaryl-CoA synthase (HMGS); Hydroxymethylglutaryl-CoA reductase (HMGR); Mevalonate kinase (MVK); Phosphomevalonate kinase (PMVK); mevalonate diphosphate decarboxylase (MVD); isopentenyl-diphosphate δ-isomerase (IDI); geranyl diphosphate synthase (GPPS); Farnesyl diphosphate synthase (FPPS). This figure was generated with Microsoft Visio Professional 2013

Automatic matches of the figure's words to Homo sapiens gene names (unchecked): MVK, PMVK, MVD, IDI1, KLHL27
